Organism: Homo sapiens

Regulation collected from pathway and interaction resources:
1. CDK1 (Cyclin-dependent kinase 1) acts on [this gene product] [HPRD, KEGG-MEDICUS, PhosphoSite, iPTMnet, phosphoELM; PMID 18977199]
2. CSNK2A1 (Casein kinase II subunit alpha) inhibits [this gene product] [KEGG-MEDICUS, PhosphoSite, iPTMnet; PMID 26462736]
3. Signalling regulators without a cited paper, each activates [this gene product]: AURKB [KEGG-MEDICUS, Wang]; BTK, TGFBR2 [Wang]
4. Signalling regulators without a cited paper, each inhibits [this gene product]: CSNK2A2 [KEGG-MEDICUS]
5. TCF7L2 (Transcription factor 7-like 2) induces transcription of [this gene product] [Pavlidis2021; PMID 23295773]
6. hsa-miR-21 targets the mRNA of [this gene product] [miR2Disease, miRTarBase; PMID 19253296]
7. Phosphorylation at Thr308 by CDK1 [PhosphoSite]
8. Phosphorylation at Thr332 by CDK1 [PhosphoSite]
9. Phosphorylation at Thr931 by CDK1 [HPRD, PhosphoSite, phosphoELM]
10. Phosphorylation at Ser973 by CSNK2A1 [PhosphoSite]
11. Phosphorylation at Ser975 by CSNK2A1 [PhosphoSite]
12. Binding partners, no direction known: NCAPD2 [SPIKE, Wang; PMID 17268547]; NCAPH [HINT, IntAct, SPIKE, Wang; PMID 17268547, 26496610, 30858338, 35271311]; SMC2 [SPIKE, Wang; PMID 17268547]

Intercellular roles and location: intracellular

Target: NCAPG
Identifier: Q9BPX3
Protein name: Condensin complex subunit 3